Organism: Bacillus subtilis 168
Source: SubtiWiki

Genes in order:
1. ywbA (BSU_38390): unknown
2. ywbB (BSU_38380): unknown

Operon: ywbA to ywbB operon
